ZNF438 (Homo sapiens): relations recorded in Comparative Toxicogenomics Database
Pathway Commons computed the links between genes from records about chemicals. Many just mean that two genes share a chemical or a treatment in the cited papers.

ZNF438 has its expression controlled by PPARA [PMID 19710929].
ZNF438 is affected by (-)-epigallocatechin 3-gallate [PMID 22079256]; CGP 52608 [PMID 28238834]; Delta(9)-tetrahydrocannabinol [PMID 16597638]; N(alpha)-methyl-L-tryptophan [PMID 31054353]; aflatoxin B1 [PMID 27153756]; aristolochic acid A [PMID 33212167]; benzo[a]pyrene [PMID 26238291, 27901495]; cisplatin [PMID 27392435]; cobalt dichloride [PMID 20105288]; copper(II) sulfate [PMID 19549813]; cylindrospermopsin [PMID 24921660]; dexamethasone [PMID 25047013]; doxorubicin [PMID 29803840]; kojic acid [PMID 16595896]; melphalan [PMID 22363485]; methotrexate [PMID 24449571]; pirinixic acid [PMID 19710929]; potassium chromate [PMID 22079256]; sunitinib [PMID 31533062]; valproic acid [PMID 29154799].
ZNF438 is in a complex with RORA.